Curated chemical-gene interactions, Comparative Toxicogenomics Database
Organism: Oryctolagus cuniculus

The compound binds to protein:
- PGR (PMID 18060946)

Compound: 17 alpha-Hydroxyprogesterone Caproate (MeSH D000077713)
